Sennoside B
KEGG compound C13526

[Properties]
  Formula: C42H38O20
  Exact mass: 862.1956
  Mol weight: 862.74

[Classification]
  Lipids > PK  Polyketides > PK13 Aromatic polyketides > PK1304 Anthracenes and phenanthrenes
  Phytochemical compounds > Polyketides > Anthraquinones > Anthrone type
  Glycosides > O-glycosides > Anthraquinone glycosides
  Dietary phytochemicals [br08012.html] > Other phytochemicals

[Cross-references]
  CAS: 128-57-4
  PubChem: 853895
  LIPIDMAPS: LMPK13040017
  NIKKAJI: J238.581C
